ModelSEED biochemistry: reactions without an EC number (Primary Database) (part 61 of 108)

21104 reactions.

NADH + H+ + 15-oxo-(5S,6R)-dihydroxy-(7E,9E,11Z,13E)-eicosatetraenoate => NAD + 15-oxo-(5S,6R)-dihydroxy-(7E,9E,11Z)-eicosatrienoate
  41592, rxn51409; dG'0 -15.5 +/- 0.4 kcal/mol (eQuilibrator); Rhea 41592, 41593, 41594, 41595
NADH + H+ + 15-oxo-(5S,6R)-dihydroxy-(7E,9E,11Z)-eicosatrienoate <=> NAD + (5S,6R,15S)-trihydroxy-(7E,9E,11Z)-eicosatrienoate
  41596, rxn51410; dG'0 -6.4 +/- 0.3 kcal/mol (eQuilibrator); Rhea 41596, 41597, 41598, 41599
L-Serine + 1-(1Z-octadecenyl)-2-(9Z-octadecenoyl)-sn-glycero-3-phosphoethanolamine <=> Aminoethanol + 1-(1Z-octadecenyl)-2-(9Z-octadecenoyl)-sn-glycero-3-phospho-L-serine
  41600, rxn51411; Rhea 41600, 41601, 41602, 41603
L-Serine + 1-(1Z-octadecenyl)-2-(5Z,8Z,11Z,14Z- eicosatetraenoyl)-sn-glycero-3-phosphoethanolamine <=> Aminoethanol + 1-(1Z-octadecenyl)-2-(5Z,8Z,11Z,14Z-eicosatetraenoyl)-sn-glycero-3-phospho-L-serine
  41604, rxn51412; Rhea 41604, 41605, 41606, 41607
H2O + geranylgeranyl diphosphate => PPi + H+ + cyclooctat-9-en-7-ol
  41628, rxn51413; Rhea 41628, 41629, 41630, 41631
L-Serine + 1-O-(1Z-alkenyl)-2-acyl-sn-glycero-3-phosphoethanolamine <=> Aminoethanol + 1-O-(1Z-alkenyl)-2-acyl-sn-glycero-3-phospho-L-serine
  41632, rxn51414; Rhea 41632, 41633, 41634, 41635
H2O + 1-(1-Alkenyl)-sn-glycero-3-phosphate <=> Phosphate + 1-(1-Alkenyl)-sn-glycerol
  41636, rxn51415; Rhea 41636, 41637, 41638, 41639
Aclacinomycin S + dTDP-L-2-deoxyfucose <=> H+ + dTDP + 2-deoxy-alpha-L-fucosylaclacinomycin S
  41652, rxn51416; dG'0 -4.0 +/- 0.7 kcal/mol (eQuilibrator); Rhea 41652, 41653, 41654, 41655
NAD + Dihydrochelirubine <=> NADH + Chelirubine
  41664, rxn51417; Rhea 41664, 41665, 41666, 41667
NADP + Dihydrochelirubine <=> NADPH + Chelirubine
  41668, rxn51418; Rhea 41668, 41669, 41670, 41671
ATP + 1-O-hexadecyl-sn-glycerol <=> ADP + H+ + 1-O-hexadecyl-sn-glycero-3-phosphate
  41672, rxn51419; dG'0 -2.6 +/- 0.4 kcal/mol (eQuilibrator); Rhea 41672, 41673, 41674, 41675
ATP + 1-O-hexadecyl-2-acetyl-sn-glycerol <=> ADP + H+ + 1-O-hexadecyl-2-acetyl-sn-glycero-3-phosphate
  41676, rxn51420; dG'0 -2.6 +/- 0.4 kcal/mol (eQuilibrator); Rhea 41676, 41677, 41678, 41679
H+ + a 4-hydroxy-3-all-trans-polyprenylbenzoate <=> CO2 + a 2-all-trans-polyprenylphenol
  41680, rxn51421; Rhea 41680, 41681, 41682, 41683; not balanced as written (CPDFORMERROR)
H2O + 1-O-(9Z-octadecenyl)-sn-glycero-3-phosphocholine => H+ + Choline + 1-O-(9Z-octadecenyl)-sn-glycero-3-phosphate
  41684, rxn51422; Rhea 41684, 41685, 41686, 41687
H2O + 1-O-hexadecyl-2-propanoyl-sn-glycero-3-phosphocholine => H+ + Propionate + 1-O-hexadecyl-sn-glycero-3-phosphocholine
  41688, rxn51423; dG'0 -9.2 +/- 0.8 kcal/mol (eQuilibrator); Rhea 41688, 41689, 41690, 41691
H2O + 1-O-hexadecyl-2-butanoyl-sn-glycero-3-phosphocholine => H+ + Butyrate + 1-O-hexadecyl-sn-glycero-3-phosphocholine
  41692, rxn51424; Rhea 41692, 41693, 41694, 41695
H2O + 1-O-hexadecyl-2-succinyl-sn-glycero-3-phosphocholine => Succinate + H+ + 1-O-hexadecyl-sn-glycero-3-phosphocholine
  41696, rxn51425; dG'0 -7.5 +/- 0.8 kcal/mol (eQuilibrator); Rhea 41696, 41697, 41698, 41699
H2O + 1-O-hexadecyl-2-glutaryl-sn-glycero-3-phosphocholine => H+ + Glutarate + 1-O-hexadecyl-sn-glycero-3-phosphocholine
  41700, rxn51426; dG'0 -7.1 +/- 0.6 kcal/mol (eQuilibrator); Rhea 41700, 41701, 41702, 41703
H2O + 1-O-hexadecyl-2-acetyl-sn-glycero-3-phosphate => Acetate + H+ + 1-O-hexadecyl-sn-glycero-3-phosphate
  41704, rxn51427; dG'0 -8.3 +/- 0.6 kcal/mol (eQuilibrator); Rhea 41704, 41705, 41706, 41707
H2O + 1-O-hexadecyl-2-acetyl-sn-glycero-3-phosphoethanolamine => Acetate + H+ + 1-O-hexadecyl-sn-glycero-3-phosphoethanolamine
  41708, rxn51428; dG'0 -8.3 +/- 0.6 kcal/mol (eQuilibrator); Rhea 41708, 41709, 41710, 41711
H2O + a 2-acyl-sn-glycero-3-phosphocholine <=> H+ + Choline + 2-Acyl-sn-glycerol 3-phosphate
  41712, rxn51429; Rhea 41712, 41713, 41714, 41715
H2O + a 2-acyl-sn-glycero-3-phospho-L-serine <=> L-Serine + H+ + 2-Acyl-sn-glycerol 3-phosphate
  41716, rxn51430; Rhea 41716, 41717, 41718, 41719
H2O + a 1-(9Z-octadecenoyl)-2-acyl-sn-glycero-3-phosphocholine <=> H+ + Oleate + a 2-acyl-sn-glycero-3-phosphocholine
  41720, rxn51431; Rhea 41720, 41721, 41722, 41723
O2 + ddca + reduced [NADPH--hemoprotein reductase] <=> H2O + H+ + (11R)-hydroxydodecanoate + oxidized [NADPH--hemoprotein reductase]
  41724, rxn51432; Rhea 41724, 41725, 41726, 41727; not balanced as written (CPDFORMERROR)
O2 + Oleate + reduced [NADPH--hemoprotein reductase] <=> H2O + H+ + 18-Hydroxyoleate + oxidized [NADPH--hemoprotein reductase]
  41728, rxn51433; Rhea 41728, 41729, 41730, 41731; not balanced as written (CPDFORMERROR)
3-phosphoadenylylsulfate + LacCer <=> Adenosine 3-5-bisphosphate + H+ + beta-D-3-sulfogalactosyl-(1->4)-beta-D-glucosyl-(1<->1')-N-acylsphing-4-enine
  41736, rxn51434; Rhea 41736, 41737, 41738, 41739
2 S-Adenosyl-L-methionine + adenosine(57)/adenosine(58) in tRNA <=> 2 S-Adenosyl-homocysteine + 2 H+ + N(1)-methyladenosine(57)/N(1)-methyladenosine(58) in tRNA
  41740, rxn51435; Rhea 41740, 41741, 41742, 41743; not balanced as written (CPDFORMERROR)
3-phosphoadenylylsulfate + a 1,2-diacyl-3-O-(beta-D-galactosyl)-sn-glycerol <=> Adenosine 3-5-bisphosphate + H+ + 1,2-diacyl-3-(3-O-sulfo-beta-D-galactosyl)-sn-glycerol
  41748, rxn51436; Rhea 41748, 41749, 41750, 41751
H2O + 1-Hexadecanoyl-2-(9Z-octadecenoyl)-sn-glycero-3-phosphoserine => H+ + Oleate + 1-hexadecanoyl-sn-glycero-3-phospho-L-serine
  41752, rxn51437; dG'0 -6.7 +/- 0.6 kcal/mol (eQuilibrator); Rhea 41752, 41753, 41754, 41755
O2 + 1-O-methyl-(9Z,12Z)-octadecadienoate => 1-O-methyl-(13S)-hydroperoxy-(9Z,11E)-octadecadienoate
  41756, rxn51438; Rhea 41756, 41757, 41758, 41759
CMP-N-acetylneuraminate + ganglioside GA2 (d18:1(4E)/18:0) <=> CMP + H+ + ganglioside GM2 (d18:1(4E)/18:0)
  41776, rxn51439; Rhea 41776, 41777, 41778, 41779
CMP-N-acetylneuraminate + beta-D-Gal-(1<->1')-Cer <=> CMP + H+ + N-acetyl-alpha-neuraminosyl-(2->3)-beta-D-galactosyl-(1<->1')-ceramide
  41780, rxn51440; Rhea 41780, 41781, 41782, 41783
CMP-N-acetylneuraminate + ganglioside GA1 (d18:1(4E)/18:0) <=> CMP + H+ + ganglioside GM1 (d18:1(4E)/18:0)
  41784, rxn51441; Rhea 41784, 41785, 41786, 41787
C16 dihydroceramide + a 1,2-diacyl-sn-glycero-3-phosphocholine <=> a 1,2-diacyl-sn-glycerol + N-hexadecanoyl-sphinganine-1-phosphocholine
  41796, rxn51442; Rhea 41796, 41797, 41798, 41799
H+ + Malonyl-acyl-carrierprotein- + Acetyl-ACP <=> CO2 + ACP + 3-oxobutanoyl-[ACP]
  41800, rxn51443; Rhea 41800, 41801, 41802, 41803; not balanced as written (CPDFORMERROR)
NADPH + H+ + 3-oxobutanoyl-[ACP] <=> NADP + (3R)-hydroxybutanoyl-[ACP]
  41804, rxn51444; Rhea 41804, 41805, 41806, 41807; not balanced as written (CPDFORMERROR)
(3R)-hydroxybutanoyl-[ACP] <=> H2O + (2E)-butenoyl-[ACP]
  41808, rxn51445; Rhea 41808, 41809, 41810, 41811; not balanced as written (CPDFORMERROR)
NADPH + H+ + (2E)-butenoyl-[ACP] <=> NADP + Butyryl-ACP
  41812, rxn51446; Rhea 41812, 41813, 41814, 41815; not balanced as written (CPDFORMERROR)
NADPH + H+ + 3-Oxohexanoyl-[acp] <=> NADP + (3R)-hydroxyhexanoyl-[ACP]
  41824, rxn51447; Rhea 41824, 41825, 41826, 41827; not balanced as written (CPDFORMERROR)
(3R)-hydroxyhexanoyl-[ACP] <=> H2O + (2E)-Hexenoyl-[acp]
  41828, rxn51448; Rhea 41828, 41829, 41830, 41831; not balanced as written (CPDFORMERROR)
NADPH + H+ + 3-oxooctanoyl-acp <=> NADP + (3R)-hydroxyoctanoyl-[ACP]
  41840, rxn51449; Rhea 41840, 41841, 41842, 41843; not balanced as written (CPDFORMERROR)
(3R)-hydroxyoctanoyl-[ACP] <=> H2O + (2E)-Octenoyl-[acp]
  41844, rxn51450; Rhea 41844, 41845, 41846, 41847; not balanced as written (CPDFORMERROR)
NADPH + H+ + 3-oxodecanoyl-acp <=> NADP + (3R)-hydroxydecanoyl-[ACP]
  41856, rxn51451; Rhea 41856, 41857, 41858, 41859; not balanced as written (CPDFORMERROR)
(3R)-hydroxydecanoyl-[ACP] <=> H2O + (2E)-Decenoyl-[acp]
  41860, rxn51452; Rhea 41860, 41861, 41862, 41863; not balanced as written (CPDFORMERROR)
NADPH + H+ + 3-oxododecanoyl-acp <=> NADP + (3R)-hydroxydodecanoyl-[ACP]
  41872, rxn51453; Rhea 41872, 41873, 41874, 41875; not balanced as written (CPDFORMERROR)
(3R)-hydroxydodecanoyl-[ACP] <=> H2O + (2E)-Dodecenoyl-[acp]
  41876, rxn51454; Rhea 41876, 41877, 41878, 41879; not balanced as written (CPDFORMERROR)
NADPH + H+ + 3-oxotetradecanoyl-acp <=> NADP + (3R)-hydroxytetradecanoyl-[ACP]
  41888, rxn51455; Rhea 41888, 41889, 41890, 41891; not balanced as written (CPDFORMERROR)
(3R)-hydroxytetradecanoyl-[ACP] <=> H2O + (2E)-Tetradecenoyl-[acp]
  41892, rxn51456; Rhea 41892, 41893, 41894, 41895; not balanced as written (CPDFORMERROR)
NADPH + H+ + 3-oxohexadecanoyl-acp <=> NADP + (3R)-hydroxyhexadecanoyl-[ACP]
  41904, rxn51457; Rhea 41904, 41905, 41906, 41907; not balanced as written (CPDFORMERROR)
(3R)-hydroxyhexadecanoyl-[ACP] <=> H2O + (2E)-Hexadecenoyl-[acp]
  41908, rxn51458; Rhea 41908, 41909, 41910, 41911; not balanced as written (CPDFORMERROR)
NADPH + H+ + 3-Oxostearoyl-[acp] <=> NADP + (3R)-hydroxyoctadecanoyl-[ACP]
  41920, rxn51459; Rhea 41920, 41921, 41922, 41923; not balanced as written (CPDFORMERROR)
(3R)-hydroxyoctadecanoyl-[ACP] <=> H2O + (2E)-Octadecenoyl-[acp]
  41924, rxn51460; Rhea 41924, 41925, 41926, 41927; not balanced as written (CPDFORMERROR)
N-ACETYL-D-GLUCOSAMINYL-13-BETA-D-GALAC + UDP-D-galactopyranose <=> UDP + H+ + a neolactoside IV(3)-beta-[Gal-beta-(1->3)-GlcNAc]-nLc4Cer(d18:1(4E))
  41936, rxn51461; Rhea 41936, 41937, 41938, 41939
ATP + L-2-Aminoadipate + [amino-group carrier protein]-C-terminal-L-glutamate <=> ADP + Phosphate + H+ + [amino-group carrier protein]-C-terminal-N-(1,4-dicarboxybutan-1-yl)-L-glutamine
  41940, rxn51462; Rhea 41940, 41941, 41942, 41943; not balanced as written (CPDFORMERROR)
ATP + [amino-group carrier protein]-C-terminal-N-(1,4-dicarboxybutan-1-yl)-L-glutamine <=> ADP + [amino-group carrier protein]-C-terminal-N-(1-carboxy-5-phosphooxy-5-oxopentan-1-yl)-L-glutamine
  41944, rxn51463; Rhea 41944, 41945, 41946, 41947; not balanced as written (CPDFORMERROR)
NADP + Phosphate + [amino-group carrier protein]-C-terminal-N-(1-carboxy-5-oxopentan-1-yl)-L-glutamine <=> NADPH + H+ + [amino-group carrier protein]-C-terminal-N-(1-carboxy-5-phosphooxy-5-oxopentan-1-yl)-L-glutamine
  41948, rxn51464; Rhea 41948, 41949, 41950, 41951; not balanced as written (CPDFORMERROR)
2-Oxoglutarate + [amino-group carrier protein]-C-terminal-gamma-(L-lysyl)-L-glutamate <=> L-Glutamate + [amino-group carrier protein]-C-terminal-N-(1-carboxy-5-oxopentan-1-yl)-L-glutamine
  41952, rxn51465; Rhea 41952, 41953, 41954, 41955; not balanced as written (CPDFORMERROR)
CMP-N-acetylneuraminate + ganglioside GM1b (d18:1(4E)) <=> CMP + H+ + a ganglioside GD1alpha (d18:1(4E))
  41968, rxn51466; Rhea 41968, 41969, 41970, 41971
CMP-N-acetylneuraminate + GD1a <=> CMP + H+ + ganglioside GT1aalpha (d18:1(4E))
  41972, rxn51467; Rhea 41972, 41973, 41974, 41975
CMP-N-acetylneuraminate + GT1b <=> CMP + H+ + ganglioside GQ1b alpha (d18:1(4E))
  41976, rxn51468; Rhea 41976, 41977, 41978, 41979
NAD + 3-alpha-OH DHP <=> NADH + H+ + 5alpha-Pregnane-3,20-dione
  41980, rxn51469; dG'0 2.2 +/- 0.4 kcal/mol (eQuilibrator); MetaCyc RXN66-570; Rhea 41980, 41981, 41982, 41983
NAD + Androstanolone <=> NADH + H+ + Androstanedione
  41992, rxn51470; dG'0 2.2 +/- 0.4 kcal/mol (eQuilibrator); MetaCyc RXN-22016; Rhea 41992, 41993, 41994, 41995
Globoside + UDP-D-galactopyranose <=> UDP + H+ + Galactosylgloboside
  41996, rxn51471; Rhea 41996, 41997, 41998, 41999; not balanced as written (CPDFORMERROR)
LacCer + UDP-D-galactopyranose <=> UDP + H+ + iGb3Cer
  42000, rxn51472; Rhea 42000, 42001, 42002, 42003
NAD + 5alpha-pregnan-20beta-ol-3-one <=> NADH + H+ + 5alpha-Pregnane-3,20-dione
  42008, rxn51473; dG'0 6.4 +/- 0.3 kcal/mol (eQuilibrator); Rhea 42008, 42009, 42010, 42011
NAD + Cortisol <=> NADH + H+ + 11beta,17alpha-dihydroxypregn-4-ene-3,20,21-trione
  42012, rxn51474; dG'0 6.9 +/- 0.3 kcal/mol (eQuilibrator); Rhea 42012, 42013, 42014, 42015
NAD + Cortisone <=> NADH + H+ + 17alpha-hydroxypregn-4-en-3,11,20-trione-21-al
  42016, rxn51475; dG'0 6.9 +/- 0.3 kcal/mol (eQuilibrator); Rhea 42016, 42017, 42018, 42019
NAD + 11-dehydrocorticosterone <=> NADH + H+ + pregn-4-ene-3,11,20,21-tetraone
  42020, rxn51476; dG'0 6.9 +/- 0.3 kcal/mol (eQuilibrator); Rhea 42020, 42021, 42022, 42023
NAD + Isoursodeoxycholate <=> NADH + H+ + 3beta-hydroxy-7-oxo-5beta-cholan-24-oate
  42024, rxn51477; dG'0 2.2 +/- 0.4 kcal/mol (eQuilibrator); Rhea 42024, 42025, 42026, 42027
NAD + Ursodiol <=> NADH + H+ + 3alpha-hydroxy-7-oxo-5beta-cholan-24-oate
  42028, rxn51478; dG'0 2.2 +/- 0.4 kcal/mol (eQuilibrator); Rhea 42028, 42029, 42030, 42031
2 O2 + 2 2-Oxoglutarate + N(6),N(6)-dimethyl-L-lysyl(36)-[histone H3] <=> 2 CO2 + 2 Succinate + 2 Formaldehyde + L-lysyl(36)-[histone H3]
  42032, rxn51479; Rhea 42032, 42033, 42034, 42035; not balanced as written (CPDFORMERROR)
GM1 + GDP-beta-L-fucose <=> GDP + H+ + gangliosideFuc-GM1 (d18:1(4E))
  42040, rxn51480; Rhea 42040, 42041, 42042, 42043
Galactosylgloboside + GDP-beta-L-fucose <=> GDP + H+ + Globo-H
  42044, rxn51481; Rhea 42044, 42045, 42046, 42047; not balanced as written (CPDFORMERROR)
O2 + Retinal + reduced [NADPH--hemoprotein reductase] <=> H2O + 2 H+ + Tretin M + oxidized [NADPH--hemoprotein reductase]
  42088, rxn51482; Rhea 42088, 42089, 42090, 42091; not balanced as written (CPDFORMERROR)
O2 + Retinol + reduced [NADPH--hemoprotein reductase] <=> 2 H2O + H+ + Retinal + oxidized [NADPH--hemoprotein reductase]
  42092, rxn51483; Rhea 42092, 42093, 42094, 42095; not balanced as written (CPDFORMERROR)
NADP + Androstanolone <=> NADPH + H+ + Androstanedione
  42120, rxn51484; dG'0 2.2 +/- 0.4 kcal/mol (eQuilibrator); Rhea 42120, 42121, 42122, 42123
NAD + 3alpha-androstanediol <=> NADH + H+ + Androsterone
  42124, rxn51485; dG'0 2.2 +/- 0.4 kcal/mol (eQuilibrator); Rhea 42124, 42125, 42126, 42127
C16 dihydroceramide + a 1,2-diacyl-sn-glycero-3-phosphoethanolamine <=> a 1,2-diacyl-sn-glycerol + N-hexadecanoyl-sphinganine-1-phosphoethanolamine
  42128, rxn51486; Rhea 42128, 42129, 42130, 42131
an N-acylsphinganine + a 1,2-diacyl-sn-glycero-3-phosphoethanolamine <=> a 1,2-diacyl-sn-glycerol + an N-acylsphinganine-1-phosphoethanolamine
  42136, rxn51487; Rhea 42136, 42137, 42138, 42139
a 1,2-diacyl-sn-glycero-3-phosphocholine + N-hexadecanoyl-(4R)-hydroxysphinganine <=> a 1,2-diacyl-sn-glycerol + N-hexadecanoyl-(4R)-hydroxysphinganine-phosphocholine
  42140, rxn51488; Rhea 42140, 42141, 42142, 42143
a 1,2-diacyl-sn-glycero-3-phosphoethanolamine + N-hexadecanoyl-(4R)-hydroxysphinganine <=> a 1,2-diacyl-sn-glycerol + N-hexadecanoyl-(4R)-hydroxysphinganine-1-phosphoethanolamine
  42144, rxn51489; Rhea 42144, 42145, 42146, 42147
Ceramide II + a 1,2-diacyl-sn-glycero-3-phosphoethanolamine <=> a 1,2-diacyl-sn-glycerol + an N-acyl-(4R)-4-hydroxysphinganine-1-phosphoethanolamine
  42148, rxn51490; Rhea 42148, 42149, 42150, 42151
Ceramide II + a 1,2-diacyl-sn-glycero-3-phosphocholine <=> a 1,2-diacyl-sn-glycerol + an N-acyl-(4R)-4-hydroxysphinganine-phosphocholine
  42152, rxn51491; Rhea 42152, 42153, 42154, 42155
NADPH + H+ + Androsterone <=> NADP + 3alpha-androstanediol
  42156, rxn51492; dG'0 -2.2 +/- 0.4 kcal/mol (eQuilibrator); MetaCyc RXN-21978; Rhea 42156, 42157, 42158, 42159
O2 + 2 H+ + (11Z,14Z)-Icosadienoyl-CoA + Donor-H2 <=> 2 H2O + (5Z,11Z,14Z)-icosa-5,11,14-trienoyl-CoA + Sulfur-Acceptors
  42160, rxn51493; Rhea 42160, 42161, 42162, 42163; not balanced as written (CI:-2)
O2 + 2 H+ + (11Z,14Z,17Z)-Icosatrienoyl-CoA + Donor-H2 <=> 2 H2O + (5Z,11Z,14Z,17Z)-icosa-5,11,14,17-tetraenoyl-CoA + Sulfur-Acceptors
  42164, rxn51494; Rhea 42164, 42165, 42166, 42167; not balanced as written (CI:-2)
NADP + 20alpha-hydroxy-5beta-pregnan-3-one <=> NADPH + H+ + 5beta-Pregnane-3,20-dione
  42168, rxn51495; dG'0 6.4 +/- 0.3 kcal/mol (eQuilibrator); Rhea 42168, 42169, 42170, 42171
O2 + 2 H+ + Icosenoyl-CoA + Donor-H2 <=> 2 H2O + Sulfur-Acceptors + (8Z,11Z)-eicosadienoyl-CoA
  42172, rxn51496; Rhea 42172, 42173, 42174, 42175; not balanced as written (CI:-2)
O2 + 2 H+ + (9Z)-tetradecenoyl-CoA + 2 Fe(II)-[cytochrome b5] <=> 2 H2O + (9Z,12Z)-tetradecadienoyl-CoA + 2 Fe(III)-[cytochrome b5]
  42176, rxn51497; Rhea 42176, 42177, 42178, 42179; not balanced as written (CPDFORMERROR)
O2 + 2 H+ + gamma-Linolenoyl-CoA + 2 Fe(II)-[cytochrome b5] <=> 2 H2O + Stearidonoyl-CoA + 2 Fe(III)-[cytochrome b5]
  42180, rxn51498; Rhea 42180, 42181, 42182, 42183; not balanced as written (CPDFORMERROR)
NAD + 5alpha-Androstan-3beta,17beta-diol <=> NADH + H+ + Androstanolone
  42184, rxn51499; dG'0 2.2 +/- 0.4 kcal/mol (eQuilibrator); Rhea 42184, 42185, 42186, 42187
O2 + 2 H+ + (9Z)-pentadecenoyl-CoA + 2 Fe(II)-[cytochrome b5] <=> 2 H2O + (9Z,12Z)-pentadecadienoyl-CoA + 2 Fe(III)-[cytochrome b5]
  42192, rxn51500; Rhea 42192, 42193, 42194, 42195; not balanced as written (CPDFORMERROR)
O2 + 2 H+ + (9Z)-heptadecenoyl-CoA + 2 Fe(II)-[cytochrome b5] <=> 2 H2O + (9Z,12Z)-heptadecadienoyl-CoA + 2 Fe(III)-[cytochrome b5]
  42196, rxn51501; Rhea 42196, 42197, 42198, 42199; not balanced as written (CPDFORMERROR)
NADP + Corticosterone <=> NADPH + H+ + 11-dehydrocorticosterone
  42200, rxn51502; dG'0 2.2 +/- 0.4 kcal/mol (eQuilibrator); MetaCyc RXN-22012; Rhea 42200, 42201, 42202, 42203
NAD + Corticosterone <=> NADH + H+ + 11-dehydrocorticosterone
  42204, rxn51503; dG'0 2.2 +/- 0.4 kcal/mol (eQuilibrator); Rhea 42204, 42205, 42206, 42207
NADPH + O2 + H+ + a (Z)-omega-(methylsulfanyl)-N-sulfo-alkylhydroximate S-glucoside <=> H2O + NADP + a (Z)-omega-(methylsulfinyl)-alkyl-glucosinolate
  42208, rxn51504; Rhea 42208, 42209, 42210, 42211; not balanced as written (CPDFORMERROR)
H2O + L-1-PHOSPHATIDYL-SERINE <=> Carboxylic acid + a 2-acyl-sn-glycero-3-phospho-L-serine
  42212, rxn51505; Rhea 42212, 42213, 42214, 42215
Arachidonyl-CoA + 1-(9Z-octadecenoyl)-sn-glycero-3-phospho-(1D-myo-inositol) <=> CoA + 1-(9Z-octadecenoyl)-2-(5Z,8Z,11Z,14Z-eicosatetraenoyl)-sn-glycero-3-phospho-1D-myo-inositol
  42216, rxn51506; dG'0 -0.3 +/- 0.6 kcal/mol (eQuilibrator); Rhea 42216, 42217, 42218, 42219
Arachidonyl-CoA + 1-heptadecanoyl-sn-glycero-3-phosphate <=> CoA + 1-heptadecanoyl-2-(5Z,8Z,11Z,14Z)-eicosatetraenoyl-sn-glycero-3-phosphate
  42220, rxn51507; dG'0 -0.3 +/- 0.6 kcal/mol (eQuilibrator); Rhea 42220, 42221, 42222, 42223
Testosterone + Sulfur-Acceptors <=> 2 H+ + Androstenedione + Donor-H2
  42224, rxn51508; Rhea 42224, 42225, 42226, 42227; not balanced as written (CI:2)
Estradiol + Sulfur-Acceptors <=> 2 H+ + Estrone + Donor-H2
  42228, rxn51509; Rhea 42228, 42229, 42230, 42231; not balanced as written (CI:2)
16:1-delta9-CoA + 1-(9Z-octadecenoyl)-sn-glycero-3-phosphoethanolamine <=> CoA + 1-(9Z)-octadecenoyl-2-(9Z)-hexadecenoyl-sn-glycero-3-phosphoethanolamine
  42232, rxn51510; dG'0 -0.3 +/- 0.6 kcal/mol (eQuilibrator); Rhea 42232, 42233, 42234, 42235
Palmitoyl-CoA + 1-(9Z-octadecenoyl)-sn-glycero-3-phosphoethanolamine <=> CoA + 1-(9Z-octadecenoyl)-2-hexadecanoyl-sn-glycero-3-phosphoethanolamine
  42236, rxn51511; dG'0 0.3 +/- 0.6 kcal/mol (eQuilibrator); Rhea 42236, 42237, 42238, 42239
Myristoyl-CoA + 1-(9Z-octadecenoyl)-sn-glycero-3-phosphoethanolamine <=> CoA + 1-(9Z)-octadecenoyl-2-tetradecanoyl-sn-glycero-3-phosphoethanolamine
  42240, rxn51512; dG'0 -0.3 +/- 0.6 kcal/mol (eQuilibrator); Rhea 42240, 42241, 42242, 42243
H+ + Propionyl-CoA + Malonyl-acyl-carrierprotein- <=> CoA + CO2 + 3-oxopentanoyl-[ACP]
  42244, rxn51513; Rhea 42244, 42245, 42246, 42247; not balanced as written (CPDFORMERROR)
Butyryl-CoA + Malonyl-acyl-carrierprotein- <=> CoA + CO2 + 3-Oxohexanoyl-[acp]
  42248, rxn51514; Rhea 42248, 42249, 42250, 42251
H+ + Pentanoyl-CoA + Malonyl-acyl-carrierprotein- <=> CoA + CO2 + 3-oxoheptanoyl-[ACP]
  42252, rxn51515; Rhea 42252, 42253, 42254, 42255; not balanced as written (CPDFORMERROR)
Hexanoyl-CoA + Malonyl-acyl-carrierprotein- <=> CoA + CO2 + 3-oxooctanoyl-acp
  42256, rxn51516; Rhea 42256, 42257, 42258, 42259
H+ + Malonyl-acyl-carrierprotein- + heptanoyl-CoA <=> CoA + CO2 + 3-oxononanoyl-[ACP]
  42260, rxn51517; Rhea 42260, 42261, 42262, 42263; not balanced as written (CPDFORMERROR)
Isobutyryl-CoA + Malonyl-acyl-carrierprotein- <=> CoA + CO2 + H+ + 4-methyl-3-oxo-pentanoyl-ACP
  42268, rxn51518; Rhea 42268, 42269, 42270, 42271; not balanced as written (CI:2)
Isovaleryl-CoA + Malonyl-acyl-carrierprotein- <=> CoA + CO2 + H+ + 5-methyl-3-oxo-hexanoyl-ACP
  42272, rxn51519; Rhea 42272, 42273, 42274, 42275; not balanced as written (CI:2)
H+ + 2-Methylbutyryl-CoA + Malonyl-acyl-carrierprotein- <=> CoA + CO2 + (4S)-4-methyl-3-oxohexanoyl-[ACP]
  42276, rxn51520; Rhea 42276, 42277, 42278, 42279; not balanced as written (CPDFORMERROR)
O2 + Arachidonate => (15R)-HPETE
  42284, rxn51521; MetaCyc RXN-23393; Rhea 42284, 42285, 42286, 42287
L-Alanine + H+ + 6-carboxyhexanoyl-[ACP] <=> CO2 + 8-Amino-7-oxononanoate + ACP
  42288, rxn51522; Rhea 42288, 42289, 42290, 42291; not balanced as written (CPDFORMERROR)
Phosphate + Long-Chain-Acyl-ACPs <=> ACP + Acyl phosphate
  42292, rxn51523; Rhea 42292, 42293, 42294, 42295; not balanced as written (MI:C:-15/H:-28/N:-1/O:-1/R:-1|CI:-2)
1-Acyl-sn-glycerol 3-phosphate + Long-Chain-Acyl-ACPs <=> ACP + a 1,2-diacyl-sn-glycero-3-phosphate
  42296, rxn51524; Rhea 42296, 42297, 42298, 42299; not balanced as written (MI:C:-32/H:-61/N:-1/O:-1|CI:-2)
Glycerol-3-phosphate + Long-Chain-Acyl-ACPs <=> 1-Acyl-sn-glycerol 3-phosphate + ACP
  42300, rxn51525; Rhea 42300, 42301, 42302, 42303; not balanced as written (MI:C:2/H:5/N:-1/O:-1/R:-2|CI:-2)
H2O + 1,2-di-(9Z-octadecenoyl)-sn-glycero-3-phospho-(1'-sn-glycerol-3'-phosphate) => Phosphate + 1,2-di-(9Z-octadecenoyl)-sn-glycero-3-phospho-(1'-sn-glycerol)
  42304, rxn51526; dG'0 -2.9 +/- 0.3 kcal/mol (eQuilibrator); Rhea 42304, 42305, 42306, 42307
H2O + 1,2-dioctanoyl-sn-glycero-3-phospho-(1D-myo-inositol-5-phosphate) => Phosphate + 1,2-dioctanoyl-sn-glycero-3-phospho-(1D-myo-inositol)
  42308, rxn51527; dG'0 -4.4 +/- 0.4 kcal/mol (eQuilibrator); Rhea 42308, 42309, 42310, 42311
CoA + a 2-oxocarboxylate + 2 oxidized [2Fe-2S]-[ferredoxin] <=> CO2 + H+ + an acyl-CoA + 2 reduced [2Fe-2S]-[ferredoxin]
  42316, rxn51528; Rhea 42316, 42317, 42318, 42319; not balanced as written (CPDFORMERROR)
H2O + a 1-acyl-2-hexanoyl-sn-glycero-3-phospho-(1D-myo-inositol-5-phosphate) <=> Phosphate + a 1-acyl-2-hexanoyl-sn-glycero-3-phospho-(1D-myo-inositol)
  42320, rxn51529; Rhea 42320, 42321, 42322, 42323
2 oxidized [2Fe-2S]-[ferredoxin] + reduced coenzyme F420-(gamma-L-Glu)(n) <=> 3 H+ + 2 reduced [2Fe-2S]-[ferredoxin] + oxidized coenzyme F420-(gamma-L-Glu)(n)
  42324, rxn51530; Rhea 42324, 42325, 42326, 42327; not balanced as written (CPDFORMERROR)
H2O + 1,2-dioctanoyl-sn-glycero-3-phospho-(1-D-myo-inositol-3-phosphate) => Phosphate + 1,2-dioctanoyl-sn-glycero-3-phospho-(1D-myo-inositol)
  42328, rxn51531; dG'0 -4.4 +/- 0.4 kcal/mol (eQuilibrator); Rhea 42328, 42329, 42330, 42331
ATP + L-Glutamate + coenzyme F420-2 <=> ADP + Phosphate + H+ + Coenzyme F420-3
  42332, rxn51532; dG'0 -8.7 +/- 0.7 kcal/mol (eQuilibrator); Rhea 42332, 42333, 42334, 42335
2 H+ + trdox + 2 reduced [2Fe-2S]-[ferredoxin] <=> thioredoxin-dithiol + 2 oxidized [2Fe-2S]-[ferredoxin]
  42336, rxn51533; Rhea 42336, 42337, 42338, 42339; not balanced as written (CPDFORMERROR)
ATP + 1,2-dihexadecanoyl-sn-glycero-3-phospho-(1D-myo-inositol-3-phosphate) <=> ADP + H+ + 1,2-dihexadecanoyl-sn-glycero-3-phospho-(1D-myo-inositol-3,5-phosphate)
  42348, rxn51534; dG'0 -3.4 +/- 0.4 kcal/mol (eQuilibrator); Rhea 42348, 42349, 42350, 42351
H2O + (R)-Nicotine + Sulfur-Acceptors <=> 2 H+ + (R)-6-Hydroxynicotine + Donor-H2
  42352, rxn51535; Rhea 42352, 42353, 42354, 42355; not balanced as written (CI:2)
H+ + Malonyl-CoA + (9Z)-tetradecenoyl-CoA <=> CoA + CO2 + (11Z)-3-oxo-hexadecenoyl-CoA
  42356, rxn51536; Rhea 42356, 42357, 42358, 42359
2 a 2-acyl-sn-glycero-3-phosphocholine <=> Glycerophosphocholine + a 1,2-diacyl-sn-glycero-3-phosphocholine
  42364, rxn51537; Rhea 42364, 42365, 42366, 42367
O2 + dihydromonacolin L acid + reduced [NADPH--hemoprotein reductase] <=> 2 H2O + H+ + monacolin L acid + oxidized [NADPH--hemoprotein reductase]
  42368, rxn51538; Rhea 42368, 42369, 42370, 42371; not balanced as written (CPDFORMERROR)
H2O + Phosphatidylinositol-3,4,5-trisphosphate <=> Phosphate + 1-Phosphatidyl-1D-myo-inositol 3,5-bisphosphate
  42376, rxn51539; Rhea 42376, 42377, 42378, 42379
2 H2O + 4,4'-Diapolycopenedial + 2 Sulfur-Acceptors <=> 6 H+ + 4,4'-diapolycopen-4,4'-dioic acid + 2 Donor-H2
  42380, rxn51540; Rhea 42380, 42381, 42382, 42383; not balanced as written (CI:4)
2 S-Adenosyl-L-methionine + cytidine(32)/guanosine(34) in tRNA <=> 2 S-Adenosyl-homocysteine + 2 H+ + 2'-O-methylcytidine(32)/2'-O-methylguanosine(34) in tRNA
  42396, rxn51541; Rhea 42396, 42397, 42398, 42399; not balanced as written (CPDFORMERROR)
ADP + Phosphate + cyclic (2R)-2,3-bisphosphoglycerate => ATP + H+ + DPG
  42412, rxn51543; Rhea 42412, 42413, 42414, 42415
L-Proline + a ubiquinone <=> H+ + 1-Pyrroline-5-carboxylate + a ubiquinol
  42416, rxn51544; Rhea 42416, 42417, 42418, 42419; not balanced as written (CPDFORMERROR)
O2 + 2-Oxoglutarate + L-Lysine => CO2 + Succinate + (4R)-4-hydroxy-L-lysine
  42420, rxn51545; Rhea 42420, 42421, 42422, 42423
O2 + 2 H+ + 3'-N-Debenzoyl-2'-deoxytaxol + Donor-H2 <=> H2O + 3'-N-Debenzoyltaxol + Sulfur-Acceptors
  42492, rxn51548; Rhea 42492, 42493, 42494, 42495; not balanced as written (CI:-2)
NADP + Tetrahydrobiopterin <=> NADPH + H+ + 6-lactoyl-5,6,7,8-tetrahydropterin
  42500, rxn51549; Rhea 42500, 42501, 42502, 42503
uridine(2605) in 23S rRNA <=> pseudouridine(2605) in 23S rRNA
  42520, rxn51550; Rhea 42520, 42521, 42522, 42523; not balanced as written (CPDFORMERROR)
uridine(1911/1915/1917) in 23S rRNA <=> pseudouridine(1911/1915/1917) in 23S rRNA
  42524, rxn51551; Rhea 42524, 42525, 42526, 42527; not balanced as written (CPDFORMERROR)
uridine(955/2504/2580) in 23S rRNA <=> pseudouridine(955/2504/2580) in 23S rRNA
  42528, rxn51552; Rhea 42528, 42529, 42530, 42531; not balanced as written (CPDFORMERROR)
uridine(55) in tRNA <=> pseudouridine(55) in tRNA
  42532, rxn51553; Rhea 42532, 42533, 42534, 42535; not balanced as written (CPDFORMERROR)
uridine(65) in tRNA <=> pseudouridine(65) in tRNA
  42536, rxn51554; Rhea 42536, 42537, 42538, 42539; not balanced as written (CPDFORMERROR)
uridine(13) in tRNA <=> pseudouridine(13) in tRNA
  42540, rxn51555; Rhea 42540, 42541, 42542, 42543; not balanced as written (CPDFORMERROR)
Uridine32-in-tRNA <=> pseudouridine(32) in tRNA
  42544, rxn51556; Rhea 42544, 42545, 42546, 42547; not balanced as written (CPDFORMERROR)
uridine(746) in 23S rRNA <=> pseudouridine(746) in 23S rRNA
  42548, rxn51557; Rhea 42548, 42549, 42550, 42551; not balanced as written (CPDFORMERROR)
Uridine31-in-tRNA <=> pseudouridine(31) in tRNA
  42552, rxn51558; Rhea 42552, 42553, 42554, 42555; not balanced as written (CPDFORMERROR)
uridine(2819) in 21S rRNA <=> pseudouridine(2819) in 21S rRNA
  42556, rxn51559; Rhea 42556, 42557, 42558, 42559; not balanced as written (CPDFORMERROR)
uridine(27/28) in mitochondrial tRNA <=> pseudouridine(27/28) in mitochondrial tRNA
  42560, rxn51560; Rhea 42560, 42561, 42562, 42563; not balanced as written (CPDFORMERROR)
uridine(38/39) in tRNA <=> pseudouridine(38/39) in tRNA
  42564, rxn51561; Rhea 42564, 42565, 42566, 42567; not balanced as written (CPDFORMERROR)
H+ + 2-Hydroxy-3-carboxy-6-oxo-7-methylocta-2,4-dienoate => CO2 + 7-Methyl-2-hydroxy-6-oxoocta-2,4-dienoate
  42572, rxn51562; Rhea 42572, 42573, 42574, 42575
H2O + 7-Methyl-2-hydroxy-6-oxoocta-2,4-dienoate => H+ + Oxopent-4-enoate + Isobutyrate
  42576, rxn51563; dG'0 -12.3 +/- 0.6 kcal/mol (eQuilibrator); Rhea 42576, 42577, 42578, 42579
H2O + 1,2-dibutyryl-sn-glycero-3-phospho-(1D-myo-inositol-5-phosphate) => Phosphate + 1,2-dibutyryl-sn-glycero-3-phospho-(1D-myo-inositol)
  42584, rxn51564; dG'0 -4.4 +/- 0.4 kcal/mol (eQuilibrator); Rhea 42584, 42585, 42586, 42587
Arachidonyl-CoA + 1-octadecanoyl-sn-glycerol 3-phosphate <=> CoA + 1-octadecanoyl-2-(5Z,8Z,11Z,14Z-eicosatetraenoyl)-sn-glycero-3-phosphate
  42588, rxn51565; dG'0 -0.3 +/- 0.6 kcal/mol (eQuilibrator); Rhea 42588, 42589, 42590, 42591
Palmitoyl-CoA + 1-Acyl-sn-glycerol 3-phosphate <=> CoA + 1-hexadecanoyl-2-(9Z-octadecenoyl)-sn-glycero-3-phosphate
  42592, rxn51566; dG'0 0.4 +/- 0.6 kcal/mol (eQuilibrator); Rhea 42592, 42593, 42594, 42595
2 H+ + PGG2 + Donor-H2 <=> H2O + Prostaglandin H2 + Sulfur-Acceptors
  42600, rxn51567; Rhea 42600, 42601, 42602, 42603; not balanced as written (CI:-2)
H2O + 2,3-di-(9Z)-octadecenoyl-sn-glycerol => H+ + Oleate + 3-(9Z-octadecenoyl)-sn-glycerol
  42604, rxn51568; dG'0 -6.7 +/- 0.6 kcal/mol (eQuilibrator); Rhea 42604, 42605, 42606, 42607
H2O + H+ + (Z)-2-methylureidoacrylate => CO2 + NH3 + (Z)-2-methylaminoacrylate
  42620, rxn51571; MetaCyc RXN-12895; Rhea 42620, 42621, 42622, 42623
H2O + H+ + Ureidoacrylate => CO2 + NH3 + Aminoacrylate
  42624, rxn51572; MetaCyc RXN-12894; Rhea 42624, 42625, 42626, 42627
S-Adenosyl-L-methionine + uridine(747) in 23S rRNA <=> S-Adenosyl-homocysteine + H+ + 5-methyluridine(747) in 23S rRNA
  42628, rxn51573; Rhea 42628, 42629, 42630, 42631; not balanced as written (CPDFORMERROR)
2 S-Adenosyl-L-methionine + 2 reduced [2Fe-2S]-[ferredoxin] + adenosine(2503) in 23S rRNA <=> S-Adenosyl-homocysteine + L-Methionine + 5'-Deoxyadenosine + 2 oxidized [2Fe-2S]-[ferredoxin] + 8-methyladenosine(2503) in 23S rRNA
  42632, rxn51574; Rhea 42632, 42633, 42634, 42635; not balanced as written (CPDFORMERROR)
2 H+ + L-Cysteine + Molybdoenzyme molybdenum cofactor + Donor-H2 <=> H2O + L-Alanine + MoOS(OH)Dtpp-mP + Sulfur-Acceptors
  42636, rxn51575; Rhea 42636, 42637, 42638, 42639; not balanced as written (CI:-2)
S-Adenosyl-L-methionine + a 2-demethylmenaquinol <=> S-Adenosyl-homocysteine + H+ + a menaquinol
  42640, rxn51576; Rhea 42640, 42641, 42642, 42643; not balanced as written (CPDFORMERROR)
2'-(5''-triphosphoribosyl)-3'-dephospho-CoA + apo-[malonate decarboxylase ACP] <=> PPi + holo-[malonate decarboxylase ACP]
  42644, rxn51577; Rhea 42644, 42645, 42646, 42647; not balanced as written (CPDFORMERROR)
2 H2O + (2,5-ethylene furandicarboxylate)(n) <=> 2 H+ + 1,2-Ethanediol + 2,5-furan dicarboxylate + (2,5-ethylene furandicarboxylate)(n-1)
  42648, rxn51578; Rhea 42648, 42649, 42650, 42651; not balanced as written (CPDFORMERROR)
4 S-Adenosyl-L-methionine + 2-[(3S)-amino-3-carboxypropyl]-L-histidyl-[translation elongation factor 2] <=> 4 S-Adenosyl-homocysteine + 3 H+ + diphthine methyl ester-[translation elongation factor 2]
  42652, rxn51579; Rhea 42652, 42653, 42654, 42655; not balanced as written (CPDFORMERROR)
H2O + diphthine methyl ester-[translation elongation factor 2] <=> H+ + Methanol + diphthine-[translation elongation factor 2]
  42656, rxn51580; Rhea 42656, 42657, 42658, 42659; not balanced as written (CPDFORMERROR)
O2 + 2 Hercynine + 2 Selenocysteine => 2 H2O + 2 hercynylselenocysteine
  42680, rxn51581; Rhea 42680, 42681, 42682, 42683
2 H+ + Donor-H2 + S-(hercyn-2-yl)-L-cysteine S-oxide <=> NH3 + Pyruvate + Ergothioneine + Sulfur-Acceptors
  42688, rxn51582; Rhea 42688, 42689, 42690, 42691; not balanced as written (CI:-2)
Amylose + alpha-Maltose 1-phosphate <=> Phosphate + [(1->4)-alpha-D-glucosyl](n+2)
  42692, rxn51583; Rhea 42692, 42693, 42694, 42695; not balanced as written (CPDFORMERROR)
NH3 + Pyruvate + selenoneine => H2O + hercynylselenocysteine
  42696, rxn51584; Rhea 42696, 42697, 42698, 42699
H2O + 6-carboxyhexanoyl-[ACP] methyl ester <=> H+ + Methanol + 6-carboxyhexanoyl-[ACP]
  42700, rxn51585; Rhea 42700, 42701, 42702, 42703; not balanced as written (CPDFORMERROR)
S-Adenosyl-L-methionine + guanosine(46) in tRNA <=> S-Adenosyl-homocysteine + N(7)-methylguanosine(46) in tRNA
  42708, rxn51586; Rhea 42708, 42709, 42710, 42711; not balanced as written (CPDFORMERROR)
S-Adenosyl-L-methionine + uridine(54) in tRNA <=> S-Adenosyl-homocysteine + H+ + 5-methyluridine(54) in tRNA
  42712, rxn51587; Rhea 42712, 42713, 42714, 42715; not balanced as written (CPDFORMERROR)
H2O + H+ + Geranyldiphosphate + Selenophosphate + 5-methylaminomethyl-2-thiouridine(34) in tRNA <=> Phosphate + PPi + (2E)-thiogeraniol + 5-methylaminomethyl-2-selenouridine(34) in tRNA
  42716, rxn51588; Rhea 42716, 42717, 42718, 42719; not balanced as written (CPDFORMERROR)
S-Adenosyl-L-methionine + uridine(2552) in 23S rRNA <=> S-Adenosyl-homocysteine + H+ + 2'-O-methyluridine(2552) in 23S rRNA
  42720, rxn51589; Rhea 42720, 42721, 42722, 42723; not balanced as written (CPDFORMERROR)
S-Adenosyl-L-methionine + uridine(2791) in 21S rRNA <=> S-Adenosyl-homocysteine + H+ + 2'-O-methyluridine(2791) in 21S rRNA
  42728, rxn51590; Rhea 42728, 42729, 42730, 42731; not balanced as written (CPDFORMERROR)
S-Adenosyl-L-methionine + guanosine(527) in 16S rRNA <=> S-Adenosyl-homocysteine + N(7)-methylguanosine(527) in 16S rRNA
  42732, rxn51591; Rhea 42732, 42733, 42734, 42735; not balanced as written (CPDFORMERROR)
S-Adenosyl-L-methionine + guanosine(1207) in 16S rRNA <=> S-Adenosyl-homocysteine + H+ + N(2)-methylguanosine(1207) in 16S rRNA
  42736, rxn51592; Rhea 42736, 42737, 42738, 42739; not balanced as written (CPDFORMERROR)
S-Adenosyl-L-methionine + guanosine(2445) in 23S rRNA <=> S-Adenosyl-homocysteine + H+ + N(2)-methylguanosine(2445) in 23S rRNA
  42740, rxn51593; Rhea 42740, 42741, 42742, 42743; not balanced as written (CPDFORMERROR)
S-Adenosyl-L-methionine + guanosine(1835) in 23S rRNA <=> S-Adenosyl-homocysteine + H+ + N(2)-methylguanosine(1835) in 23S rRNA
  42744, rxn51594; Rhea 42744, 42745, 42746, 42747; not balanced as written (CPDFORMERROR)
S-Adenosyl-L-methionine + cytidine(967) in 16S rRNA <=> S-Adenosyl-homocysteine + H+ + 5-methylcytidine(967) in 16S rRNA
  42748, rxn51595; Rhea 42748, 42749, 42750, 42751; not balanced as written (CPDFORMERROR)